DTWD1: innate immunity interactions
Curated in InnateDB. Organism: Homo sapiens.

DTWD1 interacts with CREB1 (physical association; DTWD1 dna). chromatin immunoprecipitation array, lymphocyte, chronic myeloid leukemia cell line, PMID 18160048